Organism: Mus musculus

Ligands in cell-cell communication lists:
1. Cmtm6 (CKLF-like MARVEL transmembrane domain-containing protein 6): listed by NicheNet v1; predicted
2. Lgals3 (Galectin-3): listed by NicheNet v1; predicted

Receptor: Scara3
Protein name: Scavenger receptor class A member 3